Relations of Homo sapiens SNORA63 in Comparative Toxicogenomics Database, through Pathway Commons

SNORA63 is affected by 17beta-estradiol [PMID 31614463]; benzo[a]pyrene [PMID 27901495]; bisphenol A [PMID 30903817]; doxorubicin [PMID 29803840]; genistein [PMID 23019147]; valproic acid [PMID 29154799]; versicolorin A [PMID 32106047].